# TTBK2
Organism: Homo sapiens

Complexes listed under this subunit:
1. TTBK2 x2 [PDB; PDB:7q90, PDB:7q8y, PDB:6vrf, PDB:6u0k, PDB:7q8z]